Relations of Homo sapiens MOK in Comparative Toxicogenomics Database, through Pathway Commons
Gene-to-gene relations here were derived automatically, often by joining two papers through a shared chemical. They need not mean that one gene acts on the other.

MOK has its expression controlled by INS [PMID 28628672]; PPARA [PMID 19710929].
MOK is affected by 17beta-estradiol [PMID 15223131]; 2-palmitoylglycerol [PMID 37199045]; 3-isobutyl-1-methyl-7H-xanthine [PMID 28628672]; N(alpha)-methyl-L-tryptophan [PMID 31054353]; aflatoxin B1 [PMID 30157460]; all-trans-retinoic acid [PMID 16140955, 33167477]; aristolochic acid A [PMID 33212167]; atrazine [PMID 22378314]; bisphenol A [PMID 25181051, 28628672, 29275510, 31601247]; calcitriol [PMID 16002434]; cisplatin [PMID 19561079]; cyclosporin A [PMID 20106945]; dexamethasone [PMID 28628672]; doxorubicin [PMID 29803840]; ethyl methanesulfonate [PMID 23649840]; indometacin [PMID 28628672]; methyl methanesulfonate [PMID 23649840]; methylmercury chloride [PMID 28001369]; pirinixic acid [PMID 19710929]; silicon dioxide [PMID 25895662]; sunitinib [PMID 31533062]; tert-butyl hydroperoxide [PMID 15336504]; thifluzamide [PMID 33512557]; valproic acid [PMID 29154799].